Organism: Mycobacterium sp. (strain JLS)

Sub-pathway: L-glutamate 5-semialdehyde from L-glutamate
Step 2 of 2: Gamma-glutamyl phosphate reductase, gene proA (Mjls_3543), UniProt A3Q2E3, EC 1.2.1.41
  L-glutamate 5-semialdehyde + phosphate + NADP(+) = L-glutamyl 5-phosphate + NADPH + H(+) [RHEA:19541]
  Location: Cytoplasm
  Evidence for the pathway: by sequence model

Pathway: L-proline biosynthesis (amino-acid biosynthesis) in Mycobacterium sp. (strain JLS).
